# FMO4
Organism: Homo sapiens
Identifier: P31512
Protein name: Flavin-containing monooxygenase 4

Regulation collected from pathway and interaction resources:
1. FOS (Protein c-Fos) induces transcription of FMO4 [TRRUST, DoRothEA confidence D; PMID 20188076]

Intercellular roles and location: intracellular, transmembrane, transmembrane predicted